OptFlux repository model iRR1083: Oxidative Phosphorylation
Organism: Salmonella enterica subsp. enterica serovar Typhimurium str. LT2
19 reactions and 52 genes.

- 2 H [cytosol] + Ubiquinone 8 [cytosol] + Formate [extra_organism] -> Ubiquinol 8 [cytosol] + CO2 [extra_organism] + H [extra_organism]. formate dehydrogenase quinone 8 2 protons (EC 1.2.2.1), encoded by (fdoI and fdoH and fdoG) or (fdnI and fdnH and fdnG).
- flavodoxin oxidized + H + Nicotinamide adenine dinucleotide phosphate reduced <-> flavodoxin reduced + NADP+ in the cytosol. Flavodoxin NADP Reductase (EC 1.19.1.1, 1.19.1.), encoded by (fldA and fpr) or (fldB and fpr).
- 4 H [cytosol] + Nicotinamide adenine dinucleotide reduced [cytosol] + Ubiquinone 8 [cytosol] -> NAD+ [cytosol] + Ubiquinol 8 [cytosol] + 3 H [extra_organism]. NADH dehydrogenase ubiquinone 8 3 protons (EC 1.6.5.3), encoded by nuoN and nuoM and nuoL and nuoK and nuoJ and nuoI and nuoH and nuoG and nuoF and nuoE and nuoC and nuoB and nuoA.
- Ubiquinol 8 [cytosol] + Nitrate [extra_organism] -> Ubiquinone 8 [cytosol] + H2O [extra_organism] + Nitrite [extra_organism]. Nitrate reductase Ubiquinol 8, encoded by napA and napB and napC and napD and napG and napH.
- 3 Menaquinol 8 [cytosol] + 2 H [extra_organism] + Nitrite [extra_organism] -> 3 Menaquinone 8 [cytosol] + 2 H2O [extra_organism] + Ammonium [extra_organism]. Nitrite reductase Menaquinol 8, encoded by nrfA and nrfB and nrfC and nrfD.
- 2 H [cytosol] + Menaquinone 8 [cytosol] + Formate [extra_organism] -> Menaquinol 8 [cytosol] + CO2 [extra_organism] + H [extra_organism]. formate dehydrogenase menaquinone 8 2 protons (EC 1.2.2.1), encoded by (fdoI and fdoH and fdoG) or (fdnI and fdnH and fdnG).
- Menaquinol 8 [cytosol] + Dimethyl sulfoxide [extra_organism] -> Menaquinone 8 [cytosol] + Dimethyl sulfide [extra_organism] + H2O [extra_organism]. Dimethyl sulfoxide reductase Menaquinol 8, encoded by (STM0611 and STM0612 and STM0613) or (STM2528 and STM2529 and STM2530) or (dmsA and dmsB and dmsC) or (STM4305 and STM4306 and STM4307).
- 4 H [cytosol] + Menaquinone 8 [cytosol] + Nicotinamide adenine dinucleotide reduced [cytosol] -> Menaquinol 8 [cytosol] + NAD+ [cytosol] + 3 H [extra_organism]. NADH dehydrogenase menaquinone 8 3 protons (EC 1.6.5.3), encoded by nuoN and nuoM and nuoL and nuoK and nuoJ and nuoI and nuoH and nuoG and nuoF and nuoE and nuoC and nuoB and nuoA.
- Menaquinol 8 [cytosol] + Nitrate [extra_organism] -> Menaquinone 8 [cytosol] + H2O [extra_organism] + Nitrite [extra_organism]. Nitrate reductase Menaquinol 8, encoded by napA and napB and napC and napD.
- 3 Ubiquinol 8 [cytosol] + 2 H [extra_organism] + Nitrite [extra_organism] -> 3 Ubiquinone 8 [cytosol] + 2 H2O [extra_organism] + Ammonium [extra_organism]. Nitrite reductase Ubiquinol 8 (EC 1.7.99.4), encoded by nrfA and nrfB and nrfC and nrfD.
- Menaquinol 8 [cytosol] + Thiosulfate [extra_organism] -> Menaquinone 8 [cytosol] + H [extra_organism] + Hydrogen sulfide [extra_organism] + Sulfite [extra_organism]. Thiosulfate Reductase, encoded by phsC and phsB and phsA.
- Menaquinol 8 [cytosol] + Trithionate [extra_organism] -> 2 H [cytosol] + Menaquinone 8 [cytosol] + Sulfite [extra_organism] + Thiosulfate [extra_organism]. Trithionate Reductase, encoded by ttrA and ttrC and ttrB.
- 2 Demethylmenaquinol 8 [cytosol] + Thiosulfate [extra_organism] -> 2 Demethylmenaquinone 8 [cytosol] + H [extra_organism] + Hydrogen sulfide [extra_organism] + Sulfite [extra_organism]. Thiosulfate Reductase, encoded by phsC and phsB and phsA.
- 2 Demethylmenaquinone 8 [cytosol] + 4 H [cytosol] + Nicotinamide adenine dinucleotide reduced [cytosol] -> 2 Demethylmenaquinol 8 [cytosol] + NAD+ [cytosol] + 3 H [extra_organism]. NADH dehydrogenase demethylmenaquinone 8 3 protons (EC 1.6.5.3), encoded by nuoN and nuoM and nuoL and nuoK and nuoJ and nuoI and nuoH and nuoG and nuoF and nuoE and nuoC and nuoB and nuoA.
- 2 Demethylmenaquinol 8 [cytosol] + Dimethyl sulfoxide [extra_organism] -> 2 Demethylmenaquinone 8 [cytosol] + Dimethyl sulfide [extra_organism] + H2O [extra_organism]. Dimethyl sulfoxide reductase Demethylmenaquinol 8, encoded by (STM4305 and STM4306 and STM4307) or (STM2528 and STM2529 and STM2530) or (dmsA and dmsB and dmsC) or (STM0611 and STM0612 and STM0613).
- Menaquinol 8 [cytosol] + tetrathionate [extra_organism] -> 2 H [cytosol] + Menaquinone 8 [cytosol] + 2 Thiosulfate [extra_organism]. Tetrathionate Reductase, encoded by ttrA and ttrC and ttrB.
- 5 H + 3 Nicotinamide adenine dinucleotide reduced + Nitrite -> 2 H2O + 3 NAD+ + Ammonium in the cytosol. Nitrite Reductase (EC 1.7.1.15, 1.7.1.4), encoded by nirB and nirD.
- Ubiquinol 8 [cytosol] + Trithionate [extra_organism] -> 2 H [cytosol] + Ubiquinone 8 [cytosol] + Sulfite [extra_organism] + Thiosulfate [extra_organism]. Trithionate Reductase, encoded by ttrA and ttrC and ttrB.
- Ubiquinol 8 [cytosol] + tetrathionate [extra_organism] -> 2 H [cytosol] + Ubiquinone 8 [cytosol] + 2 Thiosulfate [extra_organism]. Tetrathionate Reductase, encoded by ttrA and ttrC and ttrB.